Regulon: Rex regulon
Organism: Streptomyces coelicolor A3(2)
Source: RegPrecise 3
Regulator type: Transcription factor
Regulation mode: repressor
Size: 41 genes in 10 operons
Method: comparative genomics reconstruction; positions are relative to the first gene's start codon
Biological process: Energy metabolism
Effector: NADH
Regulator family: Rex
Regulator locus tag: SCO3320
Regulog: Rex - Streptomycetaceae

Regulated operons:
- whiE. Site: TCGTGAAAGCGTTCACAT at -61 (score 5.5). Genes: whiE (SCO5240): WhiB-family transcriptional regulator involved in differentiation and sporulation.
- hppA. Site: AAGTGAATTCATTCACGA at -224 (score 4.5). Genes: hppA (SCO3547): Pyrophosphate-energized proton pump (EC 3.6.1.1).
- SCO3101-mazG-cyp16. Site: TTGTGCACCGTCGCACAA at -37 (score 4.8). Genes: SCO3101: Putative lipoprotein; mazG (SCO3100): Triphosphate pyrophosphohydrolase MazG; cyp16 (SCO3099): Putative cytochrome P450 hydroxylase.
- rex-hemA-hemC-hemD. Site: TTGTGCACGCGTTCACAA at -97 (score 6). Genes: rex (SCO3320): Redox-sensitive transcriptional regulator Rex; hemA (SCO3319): Glutamyl-tRNA reductase (EC 1.2.1.70); hemC (SCO3318): Porphobilinogen deaminase (EC 2.5.1.61); hemD (SCO3317): Uroporphyrinogen-III methyltransferase (EC 2.1.1.107) / Uroporphyrinogen-III synthase (EC 4.2.1.75).
- ndh. Site: TTGTGAAGGGGCGCACGA at -136 (score 5.2). Genes: ndh (SCO3092): NADH dehydrogenase (EC 1.6.99.3).
- atpI-atpB-atpE-atpF-atpH-atpA-atpG-atpD-atpC. Site: TTGTGATACGGTTCACGA at -147 (score 5.1). Genes: atpI (SCO5366): ATP synthase protein I; atpB (SCO5367): ATP synthase A chain (EC 3.6.3.14); atpE (SCO5368): ATP synthase C chain (EC 3.6.3.14); atpF (SCO5369): ATP synthase B chain (EC 3.6.3.14); atpH (SCO5370): ATP synthase delta chain (EC 3.6.3.14); atpA (SCO5371): ATP synthase alpha chain (EC 3.6.3.14); atpG (SCO5372): ATP synthase gamma chain (EC 3.6.3.14); atpD (SCO5373): ATP synthase beta chain (EC 3.6.3.14); atpC (SCO5374): ATP synthase epsilon chain (EC 3.6.3.14).
- nuoA-nuoB-nuoC-nuoD-nuoE-nuoF-nuoG-nuoH-nuoI-nuoJ-nuoK-nuoL-nuoM-nuoN. Site: TTGTGACCTGCTTCACAT at -124 (score 5.4). Genes: nuoA (SCO4562): NADH ubiquinone oxidoreductase chain A (EC 1.6.5.3); nuoB (SCO4563): NADH-ubiquinone oxidoreductase chain B (EC 1.6.5.3); nuoC (SCO4564): NADH-ubiquinone oxidoreductase chain C (EC 1.6.5.3); nuoD (SCO4565): NADH-ubiquinone oxidoreductase chain D (EC 1.6.5.3); nuoE (SCO4566): NADH-ubiquinone oxidoreductase chain E (EC 1.6.5.3); nuoF (SCO4567): NADH-ubiquinone oxidoreductase chain F (EC 1.6.5.3); nuoG (SCO4568): NADH-ubiquinone oxidoreductase chain G (EC 1.6.5.3); nuoH (SCO4569): NADH-ubiquinone oxidoreductase chain H (EC 1.6.5.3); nuoI (SCO4570): NADH-ubiquinone oxidoreductase chain I (EC 1.6.5.3); nuoJ (SCO4571): NADH-ubiquinone oxidoreductase chain J (EC 1.6.5.3); nuoK (SCO4572): NADH-ubiquinone oxidoreductase chain K (EC 1.6.5.3); nuoL (SCO4573): NADH-ubiquinone oxidoreductase chain L (EC 1.6.5.3); nuoM (SCO4574): NADH-ubiquinone oxidoreductase chain M (EC 1.6.5.3); nuoN (SCO4575): NADH-ubiquinone oxidoreductase chain N (EC 1.6.5.3).
- resA-ccdA-resB-resC. Site: ATGCGAAACTTTTCACAT at -16 (score 3.9). Genes: resA (SCO4472): Thiol:disulfide oxidoreductase related to ResA; ccdA (SCO4473): Cytochrome c-type biogenesis protein CcdA (DsbD analog); resB (SCO4474): Ccs1/ResB-related putative cytochrome C-type biogenesis protein; resC (SCO4475): Cytochrome c-type biogenesis protein CcsA/ResC.
- SCO6168. Site: TTGTGAAAACTTTCACCC at -100 (score 4.2). Genes: SCO6168: Hypothetical protein SCO6168.
- cydA-cydB-cydCD. Site: ATGTGAACGCGTTCACAA at -109 (score 6). Genes: cydA (SCO3945): Cytochrome d ubiquinol oxidase subunit I (EC 1.10.3.-); cydB (SCO3946): Cytochrome d ubiquinol oxidase subunit II (EC 1.10.3.-); cydCD (SCO3947): ABC transporter permease CydC / ATP-binding protein CydD.
